Homocarnosine (cpd00657) in ModelSEED biochemistry

formula C10H17N4O3, charge 1, mass 240.0; SMILES [NH3+]CCCC(=O)N[C@@H](Cc1c[nH]c[nH+]1)C(=O)[O-]; InChIKey CCLQKVKJOGVQLU-QMMMGPOBSA-O

Synonyms: (2S)-2-(4-azaniumylbutanamido)-3-(1H-imidazol-4-yl)propanoate; (2S)-homocarnosine zwitterion; L-Homocarnosine; L-homocarnosine; N-(4-Amino-1-oxobutyryl)histidine; gamma-Aminobutyryl histidine; gamma-aminobutanoyl-L-His; gamma-aminobutanoyl-L-histidine

KEGG C00884; MetaCyc CPD-12185; ChEBI 143075; BiGG hcarn

Formed in:
- ATP + L-Histidine + GABA <=> PPi + AMP + H+ + Homocarnosine (rxn01463, EC 6.3.2.11)
- H2O [inside] + ATP [inside] + Homocarnosine [outside] => ADP [inside] + Phosphate [inside] + H+ [inside] + Homocarnosine [inside] (rxn18635, EC 3.6.3.23)
- ATP + L-Histidine + GABA <=> ADP + Phosphate + H+ + Homocarnosine (rxn21501, EC 6.3.2.11)
Consumed in:
- H2O + Homocarnosine <=> L-Histidine + GABA (rxn01464, EC 3.4.13.18, 3.4.13.20)